Organism: Methylobacillus flagellatus (strain ATCC 51484 / DSM 6875 / VKM B-1610 / KT)

Sub-pathway: L-histidine from 5-phospho-alpha-D-ribose 1-diphosphate
Step 1 of 9: ATP phosphoribosyltransferase, gene hisG (Mfla_0247), UniProt Q1H4R9, EC 2.4.2.17
  1-(5-phospho-beta-D-ribosyl)-ATP + diphosphate = 5-phospho-alpha-D-ribose 1-diphosphate + ATP [RHEA:18473]
  Location: Cytoplasm
  Function: Catalyzes the condensation of ATP and 5-phosphoribose 1-diphosphate to form N'-(5'-phosphoribosyl)-ATP (PR-ATP). Has a crucial role in the pathway because the rate of histidine biosynthesis seems to be controlled primarily by regulation of HisG enzymatic activity.
  Evidence for the pathway: by sequence model
Step 1 of 9: ATP phosphoribosyltransferase regulatory subunit, gene hisZ (Mfla_1584), UniProt Q1H0Y5
  Location: Cytoplasm
  Function: Required for the first step of histidine biosynthesis. May allow the feedback regulation of ATP phosphoribosyltransferase activity by histidine.
  Evidence for the pathway: by sequence model
Step 2 of 9: Phosphoribosyl-ATP pyrophosphatase, gene hisE (Mfla_0256), UniProt Q1H4R0, EC 3.6.1.31
  1-(5-phospho-beta-D-ribosyl)-ATP + H2O = 1-(5-phospho-beta-D-ribosyl)-5'-AMP + diphosphate + H(+) [RHEA:22828]
  Location: Cytoplasm
  Evidence for the pathway: by sequence model
Step 3 of 9: Phosphoribosyl-AMP cyclohydrolase, gene hisI (Mfla_0255), UniProt Q1H4R1, EC 3.5.4.19
  1-(5-phospho-beta-D-ribosyl)-5'-AMP + H2O = 1-(5-phospho-beta-D-ribosyl)-5-[(5-phospho-beta-D-ribosylamino)methylideneamino]imidazole-4-carboxamide [RHEA:20049]
  Cofactors: Mg(2+), Zn(2+)
  Location: Cytoplasm
  Function: Catalyzes the hydrolysis of the adenine ring of phosphoribosyl-AMP.
  Evidence for the pathway: by sequence model
Step 4 of 9: 1-(5-phosphoribosyl)-5-[(5-phosphoribosylamino)methylideneamino] imidazole-4-carboxamide isomerase, gene hisA (Mfla_0253), UniProt Q1H4R3, EC 5.3.1.16
  1-(5-phospho-beta-D-ribosyl)-5-[(5-phospho-beta-D-ribosylamino)methylideneamino]imidazole-4-carboxamide = 5-[(5-phospho-1-deoxy-D-ribulos-1-ylimino)methylamino]-1-(5-phospho-beta-D-ribosyl)imidazole-4-carboxamide [RHEA:15469]
  Location: Cytoplasm
  Evidence for the pathway: by sequence model
Step 5 of 9: Imidazole glycerol phosphate synthase subunit HisF, gene hisF (Mfla_0254), UniProt Q1H4R2, EC 4.3.2.10
  5-[(5-phospho-1-deoxy-D-ribulos-1-ylimino)methylamino]-1-(5-phospho-beta-D-ribosyl)imidazole-4-carboxamide + L-glutamine = D-erythro-1-(imidazol-4-yl)glycerol 3-phosphate + 5-amino-1-(5-phospho-beta-D-ribosyl)imidazole-4-carboxamide + L-glutamate + H(+) [RHEA:24793]
  Location: Cytoplasm
  Evidence for the pathway: by sequence model
Step 6 of 9: Imidazoleglycerol-phosphate dehydratase, gene hisB (Mfla_0251), UniProt Q1H4R5, EC 4.2.1.19
  D-erythro-1-(imidazol-4-yl)glycerol 3-phosphate = 3-(imidazol-4-yl)-2-oxopropyl phosphate + H2O [RHEA:11040]
  Location: Cytoplasm
  Evidence for the pathway: by sequence model

Pathway: L-histidine biosynthesis (amino-acid biosynthesis) in Methylobacillus flagellatus (strain ATCC 51484 / DSM 6875 / VKM B-1610 / KT).
